lauric acid
Homo sapiens, Comparative Toxicogenomics Database, MeSH C030358

Lauric acid binds to protein:
- PPARA (PMID 10403814)

Lauric acid results in increased expression of mRNA:
- PPARGC1A (PMID 23056435)

Lauric acid results in increased activity of protein:
- RELA (PMID 18413660)

Interactions in context:
- lauric acid inhibits the reaction [ADH5 protein results in increased reduction of S-Nitrosoglutathione] (PMID 19428350)
- Curcumin inhibits the reaction [lauric acid results in increased expression of and results in increased secretion of CXCL8 protein] (PMID 18413660)
- lauric acid results in increased expression of and results in increased secretion of CXCL8 protein (PMID 18413660)
- parthenolide inhibits the reaction [lauric acid results in increased expression of and results in increased secretion of CXCL8 protein] (PMID 18413660)
- CYP2C9 gene polymorphism results in decreased hydroxylation of lauric acid (PMID 11455026)
- CYP2C9 protein results in increased hydroxylation of lauric acid (PMID 11455026, 9241660)
- CYP2E1 protein results in increased metabolism of lauric acid (PMID 12464242)
- CYP4A11 protein results in increased metabolism of lauric acid (PMID 16712844)
- CYP4Z1 protein results in decreased abundance of lauric acid (PMID 22841774)
- HET0016 inhibits the reaction [CYP4Z1 protein results in decreased abundance of lauric acid] (PMID 22841774)
- Curcumin inhibits the reaction [lauric acid promotes the reaction [NOD2 protein binds to NOD2 protein]] (PMID 18413660)
- lauric acid promotes the reaction [NOD2 protein binds to NOD2 protein] (PMID 18413660)
- Curcumin inhibits the reaction [lauric acid results in increased activity of RELA protein] (PMID 18413660)
- parthenolide inhibits the reaction [lauric acid results in increased activity of RELA protein] (PMID 18413660)
- UGT1A3 protein results in increased glucuronidation of lauric acid (PMID 16051554)

Effects on cell and tissue processes:
- [Hydrogen Peroxide affects lipid metabolic process] which results in increased abundance of lauric acid, in Myocytes, Cardiac, Cell Line, Transformed (PMID 35227738)
- [[Polystyrenes results in increased abundance of Microplastics] which affects metabolic process] which results in decreased abundance of lauric acid, in Liver, Epithelial Cells, Cell Line, Transformed (PMID 38065500)
- [Benzalkonium Compounds results in decreased regulation of lipid localization] which results in decreased secretion of lauric acid, in Epithelium, Corneal, Cells, Cultured (PMID 29155129)
- [Octoxynol results in decreased regulation of lipid localization] which results in decreased secretion of lauric acid, in Epithelium, Corneal, Cells, Cultured (PMID 29155129)
- [Sodium Dodecyl Sulfate results in decreased regulation of lipid localization] which results in decreased secretion of lauric acid, in Epithelium, Corneal, Cells, Cultured (PMID 29155129)
